# Hsd17b3, hydroxysteroid (17-beta) dehydrogenase 3 (Rattus norvegicus)

Lipid-related gene in the LIPID MAPS Proteome Database (LMP012891). Gene ID 117182. UniProt O54939.

Map Location: 17p14
EC Number: 1.1.1.64
Summary: catalyzes the final step of testosterone biosynthesis in the testis [RGD, Feb 2006]
Catalytic Activity: Testosterone + NADP(+) = androst-4-ene-3,17- dione + NADPH.
Function: Favors the reduction of androstenedione to testosterone. Uses NADPH while the two other EDH17B enzymes use NADH (By similarity)
Pathway: Hormone biosynthesis; testosterone biosynthesis.
Similarity: Belongs to the short-chain dehydrogenases/reductases (SDR) family. 17-beta-HSD 3 subfamily
KEGG pathways: Metabolic pathways; Steroid hormone biosynthesis
GO function: estradiol 17-beta-dehydrogenase activity (IDA); testosterone 17-beta-dehydrogenase (NADP+) activity (IEA); testosterone dehydrogenase (NAD+) activity (IDA)
GO process: Leydig cell differentiation (IEP); biphenyl metabolic process (IEP); cellular response to antibiotic (IEP); cellular response to gonadotropin stimulus (IEP); cellular response to hormone stimulus (IEP); hippocampus development (IEP); insecticide metabolic process (IEP); organic acid metabolic process (IEP); phenol-containing compound metabolic process (IEP); response to L-ascorbic acid (IEP); response to activity (IEP); response to arsenic-containing substance (IEP); response to cadmium ion (IEP); response to corticosterone (IEP); response to estrogen (IEP); response to ethanol (IEP); response to fatty acid (IEP); response to fungicide (IEP); response to herbicide (IEP); response to insecticide (IEP); response to lead ion (IEP); response to metal ion (IEP); response to nutrient levels (IEP); response to organic cyclic compound (IEP); response to steroid hormone (IEP); response to vitamin E (IEP); steroid biosynthetic process (IDA); testosterone biosynthetic process (IEA)
GO component: intracellular membrane-bounded organelle (IDA)
Domains: Glucose/ribitol dehydrogenase; NAD(P)-binding domain; Short-chain dehydrogenase/reductase SDR